Reaction: L-alanine (MNXM1105732) + ATP (MNXM3) + L-tryptophan (MNXM741553) = ADP (MNXM40333) + Ala Trp (MNXM729884) + phosphate (MNXM9)
Not balanced or not checked.
Compounds:
- L-alanine (MNXM1105732; chebi:57972), C3H7NO2, charge 0, SMILES C[C@H]([NH3+])C(=O)[O-]
- ATP (MNXM3; chebi:30616), C10H12N5O13P3, charge -4, SMILES NC1=NC=NC2=C1N=CN2[C@@H]1O[C@H](COP(=O)([O-])OP(=O)([O-])OP(=O)([O-])[O-])[C@@H](O)[C@H]1O
- L-tryptophan (MNXM741553; chebi:57912), C11H12N2O2, charge 0, SMILES [NH3+][C@@H](CC1=CNC2=C1C=CC=C2)C(=O)[O-]
- ADP (MNXM40333; chebi:456216), C10H12N5O10P2, charge -3, SMILES NC1=NC=NC2=C1N=CN2[C@@H]1O[C@H](COP(=O)([O-])OP(=O)([O-])[O-])[C@@H](O)[C@H]1O
- Ala Trp (MNXM729884; biggM:ala_L_trp__L)
- phosphate (MNXM9; chebi:43474), HO4P, charge -2, SMILES [H]OP(=O)([O-])[O-]

The same reaction in each source database:
- BiGG: ADP C10H12N5O10P2 + H+ + Phosphate + Ala Trp C14H17N3O3 = L-Alanine + ATP C10H12N5O13P3 + L-Tryptophan

Names: L amino acid ligase ala trp

Source identifiers: BiGG LAAL33
MetaNetX MNXR145379
